Ortholog: spermidine disinapoyl transferase
KEGG ortholog K20239
Symbol: SDT
EC: 2.3.1.248

[Functional classification]
  KEGG Orthology (KO) > Not Included in Pathway or Brite > Unclassified: metabolism > Enzymes with EC numbers
  Enzymes > 2. Transferases > 2.3  Acyltransferases > 2.3.1  Transferring groups other than aminoacyl groups > 2.3.1.248  spermidine disinapoyl transferase

[Genes in model organisms]
  Arabidopsis thaliana (thale cress): SDT

[References]
  Luo J et al. A novel polyamine acyltransferase responsible for the accumulation of spermidine conjugates in Arabidopsis seed. Plant Cell 21:318-33 (2009) PMID:19168716
